Pathway figure: Apoptosis signaling and cell death relevant drugs
Paper: Targeting cell death signaling in colorectal cancer: Current strategies and future perspectives. Bruno Christian Koehler, et al. World J Gastroenterol. 2014 Feb 28;20(8):1923-1934. PMC3934462, Figure 1
Automatic matches of the figure's words to Homo sapiens gene names (unchecked): TRADD, FADD, BAX, BID, APAF1

Caption: Apoptosis signaling and cell death relevant drugs. Cell death based cancer therapy can be approached by targeting proteins in the extrinsic or intrinsic pathway. Relevant agents, currently under clinical investigation, are listed and placed to their targets. APAF1: Apoptotic protease activating factor-1; CytC: Cytochrome C; IAP: Inhibitors of apoptosis; tBID: Truncated BID; FADD: Fas-associated protein with death domain; TNF: Tumor necrosis factor; TRAIL: Tumor necrosis factor related apoptosis-inducing ligand.
